Integrated transcriptomic and metabolomic analysis reveals the regulation mechanism of early bolting and flowering in two cultivars of Angelica sinensis
Integrated transcriptomic and metabolomic analysis reveals the regulation mechanism of early bolting and flowering in two cultivars of Angelica sinensis. Chenghao Zhu, et al. Heliyon. 2024 Apr 15;10(7). PMC10990851, F7

Interactions between genes and metabolites in pathways related to EBF
